Equation: 1D-myo-inositol 1,4,5-trisphosphate + 2 ATP = 1D-myo-inositol 1,3,4,5,6-pentakisphosphate + 2 ADP + 2 H(+)
Participants:
- 1D-myo-inositol 1,4,5-trisphosphate [1D-myo-inositol 1,4,5-trisphosphate(6−)]: CHEBI:203600; formula C6H9O15P3, charge -6; SMILES O=P([O-])([O-])O[C@@H]1[C@H](O)[C@H](O)[C@@H](OP(=O)([O-])[O-])[C@H](OP(=O)([O-])[O-])[C@H]1O
- 2 x ATP [ATP(4−)]: CHEBI:30616; formula C10H12N5O13P3, charge -4; SMILES Nc1ncnc2c1ncn2[C@@H]1O[C@H](COP(=O)([O-])OP(=O)([O-])OP(=O)([O-])[O-])[C@@H](O)[C@H]1O
- 1D-myo-inositol 1,3,4,5,6-pentakisphosphate [myo-inositol 1,3,4,5,6-pentakisphosphate(10−)]: CHEBI:57733; formula C6H7O21P5, charge -10; SMILES O=P([O-])([O-])O[C@@H]1[C@@H](OP(=O)([O-])[O-])[C@H](OP(=O)([O-])[O-])[C@H](O)[C@H](OP(=O)([O-])[O-])[C@H]1OP(=O)([O-])[O-]
- 2 x ADP [ADP(3−)]: CHEBI:456216; formula C10H12N5O10P2, charge -3; SMILES Nc1ncnc2c1ncn2[C@@H]1O[C@H](COP(=O)([O-])OP(=O)([O-])[O-])[C@@H](O)[C@H]1O
- 2 x H(+) [hydron]: CHEBI:15378; formula H, charge 1; SMILES [H+]
Reaction SMILES (left to right): O=P([O-])([O-])O[C@@H]1[C@H](O)[C@H](O)[C@@H](OP(=O)([O-])[O-])[C@H](OP(=O)([O-])[O-])[C@H]1O.NC1=NC=NC2=C1N=CN2[C@@H]1O[C@H](COP(=O)([O-])OP(=O)([O-])OP(=O)([O-])[O-])[C@@H](O)[C@H]1O.NC1=NC=NC2=C1N=CN2[C@@H]1O[C@H](COP(=O)([O-])OP(=O)([O-])OP(=O)([O-])[O-])[C@@H](O)[C@H]1O>>O=P([O-])([O-])O[C@@H]1[C@@H](OP(=O)([O-])[O-])[C@H](OP(=O)([O-])[O-])[C@H](O)[C@H](OP(=O)([O-])[O-])[C@H]1OP(=O)([O-])[O-].NC1=NC=NC2=C1N=CN2[C@@H]1O[C@H](COP(=O)([O-])OP(=O)([O-])[O-])[C@@H](O)[C@H]1O.NC1=NC=NC2=C1N=CN2[C@@H]1O[C@H](COP(=O)([O-])OP(=O)([O-])[O-])[C@@H](O)[C@H]1O.[H+].[H+]
Status: approved, chemically balanced.

Enzymes curated in Swiss-Prot (9 proteins, 8 organisms):
- Homo sapiens (Human): IPMK (Q8NFU5; experimental; PMID:12027805, PMID:12223481, PMID:28882892, PMID:30624931)
- Mus musculus (Mouse): Ipmk (Q7TT16; experimental; PMID:15939867)
- Rattus norvegicus (Rat): Ipmk (Q99NI4; experimental; PMID:11226235, PMID:15528195)
- Saccharomyces cerevisiae (strain ATCC 204508 / S288c) (Baker's yeast): ARG82 (P07250; experimental; PMID:10574768)
- Arabidopsis thaliana (Mouse-ear cress): IPK2b (Q9FLT2); IPK2a (Q9LY23)
- Oryza sativa subsp. indica (Rice): IPK2 (A2X5H5; by similarity)
- Oryza sativa subsp. japonica (Rice): IPK2 (Q6H545; by similarity)
- Schizosaccharomyces pombe (strain 972 / ATCC 24843) (Fission yeast): arg82 (Q9US14; curator inference; PMID:9794810)

Literature: PMID:10574768, PMID:12226109, PMID:15531582, PMID:10720331, PMID:12027805

Enzyme classification: EC 2.7.1.151, inositol-polyphosphate multikinase
Cross-references: KEGG R10065; MetaCyc RXN-13197
Comment: Multi-step reaction: RHEA:17717 + RHEA:11856.
Rhea entry RHEA:32359.
